3-deoxy-D-manno-octulosonate biosynthesis in Klebsiella pneumoniae subsp. pneumoniae (strain ATCC 700721 / MGH 78578)

Class: Carbohydrate biosynthesis

Sub-pathway: 3-deoxy-D-manno-octulosonate from D-ribulose 5-phosphate
Step 2 of 3: 2-dehydro-3-deoxyphosphooctonate aldolase, gene kdsA (KPN78578_21950), UniProt A6TAN5, EC 2.5.1.55
  D-arabinose 5-phosphate + phosphoenolpyruvate + H2O = 3-deoxy-alpha-D-manno-2-octulosonate-8-phosphate + phosphate [RHEA:14053]
  Location: Cytoplasm
  Evidence for the pathway: by sequence model
